Ligand: TMEM190
Organism: Homo sapiens
Protein name: Transmembrane protein 190

Receptors in cell-cell communication lists:
- IGSF11 (Immunoglobulin superfamily member 11): listed by NicheNet v2